Murein Biosynthesis in Escherichia coli W
Subsystem of iEC1364_W, a genome-scale metabolic model of Escherichia coli W. It holds 15 reactions and 10 genes.
The model file names no subsystems; reactions are grouped by the subsystem or pathway that their identifiers have in BiGG, VMH, KEGG or MetaCyc, so a group may be only a fragment of its pathway.

1. Murein polymerizing transglycosylase
   2 Undecaprenyl-diphospho-N-acetylmuramoyl-(N-acetylglucosamine)-L-ala-D-glu-meso-2,6-diaminopimeloyl-D-ala-D-ala [cytosol] -> 2 H+ [cytosol] + Two linked disacharide pentapeptide murein units (uncrosslinked, middle of chain) [periplasm] + 2 Undecaprenyl diphosphate [cytosol]
   Genes: (mrcA [ECW_m3651] and murJ [ECW_m1176]) or (mrcB [ECW_m0146] and murJ [ECW_m1176]) or (murJ [ECW_m1176] and pbpC [ECW_m2744])

2. Murein crosslinking transpeptidase 1A:(A2pm->D-ala) (periplasm)
   Two linked disacharide pentapeptide murein units (uncrosslinked, middle of chain) -> D-Alanine + Two disacharide linked murein units, pentapeptide crosslinked tetrapeptide (A2pm->D-ala) (middle of chain)  (periplasm)
   Genes: ftsI [ECW_m0083] or mrdA [ECW_m0689] or mrcB [ECW_m0146] or mrcA [ECW_m3651]

3. Murein D,D-carboxypeptidase (murein5px4p) (periplasm), EC 3.4.16.4
   H2O + Two disacharide linked murein units, pentapeptide crosslinked tetrapeptide (A2pm->D-ala) (middle of chain) -> D-Alanine + Two disacharide linked murein units, tetrapeptide corsslinked tetrapeptide (A2pm->D-ala) (middle of chain)  (periplasm)
   Genes: dacA [ECW_m0686] or dacB [ECW_m3454] or dacC [ECW_m0897] or dacD [ECW_m2169]

4. Murein L,D-carboxypeptidase (murein5px4p) (periplasm), EC 3.4.17.13
   H2O + Two disacharide linked murein units, pentapeptide crosslinked tetrapeptide (A2pm->D-ala) (middle of chain) -> D-Alanyl-D-alanine + Two disacharide linked murein units, tripeptide crosslinked tetrapeptide (A2pm->D-ala) (middle of chain)  (periplasm)

5. Murein crosslinking transpeptidase 1B:(A2pm->A2pm) (periplasm)
   Two linked disacharide pentapeptide murein units (uncrosslinked, middle of chain) -> D-Alanyl-D-alanine + Two disacharide linked murein units, pentapeptide corsslinked tripeptide (A2pm->A2pm) (middle of chain)  (periplasm)
   Genes: mrcB [ECW_m0146] or mrcA [ECW_m3651]

6. Murein L,D-carboxypeptidase (murein5px3p) (periplasm), EC 3.4.17.13
   H2O + Two disacharide linked murein units, pentapeptide corsslinked tripeptide (A2pm->A2pm) (middle of chain) -> D-Alanyl-D-alanine + Two disacharide linked murein units, tripeptide crosslinked tripeptide (A2pm->A2pm) (middle of chain)  (periplasm)

7. Murein D,D-carboxypeptidase (murein5p5p) (periplasm), EC 3.4.16.4
   H2O + Two linked disacharide pentapeptide murein units (uncrosslinked, middle of chain) -> D-Alanine + Two linked disacharide pentapeptide and tetrapeptide murein units (uncrosslinked, middle of chain)  (periplasm)
   Genes: dacA [ECW_m0686] or dacB [ECW_m3454] or dacC [ECW_m0897] or dacD [ECW_m2169]

8. Murein D,D-carboxypeptidase (murein5p4p) (periplasm), EC 3.4.16.4
   H2O + Two linked disacharide pentapeptide and tetrapeptide murein units (uncrosslinked, middle of chain) -> D-Alanine + Two linked disacharide tetrapeptide murein units (uncrosslinked, middle of chain)  (periplasm)
   Genes: dacA [ECW_m0686] or dacB [ECW_m3454] or dacC [ECW_m0897] or dacD [ECW_m2169]

9. Murein L,D-carboxypeptidase (murein4p4p) (periplasm), EC 3.4.17.13
   H2O + Two linked disacharide tetrapeptide murein units (uncrosslinked, middle of chain) -> D-Alanine + Two linked disacharide tetrapeptide and tripeptide murein units (uncrosslinked, middle of chain)  (periplasm)

10. Murein L,D-carboxypeptidase (murein4p3p) (periplasm), EC 3.4.17.13
   H2O + Two linked disacharide tetrapeptide and tripeptide murein units (uncrosslinked, middle of chain) -> D-Alanine + Two linked disacharide tripeptide murein units (uncrosslinked, middle of chain)  (periplasm)

11. Murein polymerizing transglycosylase 2 (three linked units)
   Two linked disacharide pentapeptide murein units (uncrosslinked, middle of chain) [periplasm] + Undecaprenyl-diphospho-N-acetylmuramoyl-(N-acetylglucosamine)-L-ala-D-glu-meso-2,6-diaminopimeloyl-D-ala-D-ala [cytosol] -> H+ [cytosol] + Three linked disacharide pentapeptide murein units (uncrosslinked, middle of chain) [periplasm] + Undecaprenyl diphosphate [cytosol]
   Genes: (mrcA [ECW_m3651] and murJ [ECW_m1176]) or (mrcB [ECW_m0146] and murJ [ECW_m1176]) or (murJ [ECW_m1176] and pbpC [ECW_m2744])

12. Murein crosslinking transpeptidase 1A:(A2pm->D-ala) (periplasm)
   Three linked disacharide pentapeptide murein units (uncrosslinked, middle of chain) -> 2 D-Alanine + Three disacharide linked murein units (pentapeptide crosslinked tetrapeptide (A2pm->D-ala) tetrapeptide corsslinked tetrapeptide (A2pm->D-ala)) (middle of chain)  (periplasm)
   Genes: ftsI [ECW_m0083] or mrdA [ECW_m0689] or mrcA [ECW_m3651] or mrcB [ECW_m0146]

13. Murein D,D-carboxypeptidase (murein5px4px4p) (periplasm), EC 3.4.16.4
   H2O + Three disacharide linked murein units (pentapeptide crosslinked tetrapeptide (A2pm->D-ala) tetrapeptide corsslinked tetrapeptide (A2pm->D-ala)) (middle of chain) -> D-Alanine + Three disacharide linked murein units (tetrapeptide crosslinked tetrapeptide (A2pm->D-ala) & tetrapeptide corsslinked tetrapeptide (A2pm->D-ala)) (middle of chain)  (periplasm)
   Genes: dacA [ECW_m0686] or dacB [ECW_m3454] or dacC [ECW_m0897] or dacD [ECW_m2169]

14. Murein L,D-carboxypeptidase (murein5p5p) (periplasm), EC 3.4.17.13
   H2O + Two linked disacharide pentapeptide murein units (uncrosslinked, middle of chain) -> D-Alanyl-D-alanine + Two linked disacharide pentapeptide and tripeptide murein units (uncrosslinked, middle of chain)  (periplasm)

15. Murein D,D-carboxypeptidase (murein5p3p) (periplasm), EC 3.4.16.4
   H2O + Two linked disacharide pentapeptide and tripeptide murein units (uncrosslinked, middle of chain) -> D-Alanine + Two linked disacharide tetrapeptide and tripeptide murein units (uncrosslinked, middle of chain)  (periplasm)
   Genes: dacA [ECW_m0686] or dacB [ECW_m3454] or dacC [ECW_m0897] or dacD [ECW_m2169]